Regulon: SoxR regulon
Organism: Xanthomonas campestris pv. campestris str. ATCC 33913
Source: RegPrecise 3
Regulator type: Transcription factor
Regulation mode: activator (repressor)
Size: 2 genes in 2 operons
Method: comparative genomics reconstruction; positions are relative to the first gene's start codon
Biological process: Superoxide stress response
Effector: Paraquat
Regulator family: MerR
Regulator locus tag: XCC2831
Regulog: SoxR - Xanthomonadales

Regulated operons:
- XCC0300. Site: ACCTCAACCATGCTTTAGGT at -48 (score 5.9). Genes: XCC0300: Oxidative stress resistance protein.
- soxR. Site: GCCTCAACCAAGGTTGAGGT at -27 (score 5.9). Genes: soxR (XCC2831): Redox-sensitive transcriptional activator, MerR family.
